MNXR170062: reaction in the MetaNetX namespace

Reaction: cholesteryl (5Z,8Z,11Z,14Z)-eicosatetraenoate (MNXM1104132) + 1-hexadecanoyl-sn-glycero-3-phosphocholine (MNXM1107742) = 1-hexadecanoyl-2-(5Z,8Z,11Z,14Z-eicosatetraenoyl)-sn-glycero-3-phosphocholine (MNXM13925) + cholesterol (MNXM726122)
Mass and charge balanced.

The same reaction in each source database:
- Rhea 53448: 1-hexadecanoyl-2-(5Z,8Z,11Z,14Z-eicosatetraenoyl)-sn-glycero-3-phosphocholine + cholesterol = cholesteryl (5Z,8Z,11Z,14Z)-eicosatetraenoate + 1-hexadecanoyl-sn-glycero-3-phosphocholine
